# HBA1
Type: protein
Organism: Homo sapiens
Identifier: P69905
Protein name: Hemoglobin subunit alpha

Targets:
HBA1 stabilizes APOB (indirect). PMID 8611031
HBA1 up-regulates the activity of CYP2E1 (indirect). PMID 19325051
HBA1 down-regulates the activity of ADAMTS13 (indirect). PMID 15367436
HBA1 down-regulates the activity of AHSP (indirect). PMID 2545495
HBA1 down-regulates the activity of EDN1 (indirect). PMID 8573884
HBA1 up-regulates the activity of CD163 by binding. PMID 16522161
HBA1 is a component of Hemoglobin (complex). PMID 18179859
HBA1 increases the expression of TNF by transcriptional regulation (indirect). PMID 11901318